# AP-1 complex
Type: complex
Organism: Homo sapiens
Identifier: SIGNOR-C248
Members: AP1G1, AP1S1, AP1B1, AP1M1

Curated causal relations that act on it:
RAB32 (Ras-related protein Rab-32) up-regulates the activity of AP-1 complex (complex) by relocalization.
  Evidence (PMID 23247405; Homo sapiens): Rab32 and Rab38 interact physically and colocalize with BLOC-2, AP-1 and AP-3 These results indicate that Rab32 and Rab38 operate in the same pathways previously defined for AP-1, AP-3 and BLOC-2 and suggest they are the specific proteins that divert AP-1, AP-3 and BLOC-2-dependent cargoes to maturing melanosomes and away from lysosomes.

RAB38 (Ras-related protein Rab-38) up-regulates the activity of AP-1 complex (complex) by relocalization.
  Evidence (PMID 23247405; Homo sapiens): Rab32 and Rab38 interact physically and colocalize with BLOC-2, AP-1 and AP-3 These results indicate that Rab32 and Rab38 operate in the same pathways previously defined for AP-1, AP-3 and BLOC-2 and suggest they are the specific proteins that divert AP-1, AP-3 and BLOC-2-dependent cargoes to maturing melanosomes and away from lysosomes.

AP1B1 (AP-1 complex subunit beta-1) is a component of AP-1 complex (complex).
  Evidence (PMID 21097499; Homo sapiens): Key components of this system are the heterotetrameric adaptor protein (AP)4 complexes, AP-1 (gamma-beta1-mi1-sigma1), AP-2 (α-beta2-mi2-sigma2), AP-3 (delta-beta3-mi3-sigma3), and AP-4 (epsilon-beta4-mi4-sigma4) (subunit composition shown in parentheses)

AP1G1 (AP-1 complex subunit gamma-1) is a component of AP-1 complex (complex).
  Evidence (PMID 21097499; Homo sapiens): Key components of this system are the heterotetrameric adaptor protein (AP)4 complexes, AP-1 (gamma-beta1-mi1-sigma1), AP-2 (α-beta2-mi2-sigma2), AP-3 (delta-beta3-mi3-sigma3), and AP-4 (epsilon-beta4-mi4-sigma4) (subunit composition shown in parentheses)

AP1M1 (AP-1 complex subunit mu-1) is a component of AP-1 complex (complex).
  Evidence (PMID 21097499; Homo sapiens): Key components of this system are the heterotetrameric adaptor protein (AP)4 complexes, AP-1 (gamma-beta1-mi1-sigma1), AP-2 (α-beta2-mi2-sigma2), AP-3 (delta-beta3-mi3-sigma3), and AP-4 (epsilon-beta4-mi4-sigma4) (subunit composition shown in parentheses)

AP1S1 (AP-1 complex subunit sigma-1A) is a component of AP-1 complex (complex).
  Evidence (PMID 21097499; Homo sapiens): Key components of this system are the heterotetrameric adaptor protein (AP)4 complexes, AP-1 (gamma-beta1-mi1-sigma1), AP-2 (α-beta2-mi2-sigma2), AP-3 (delta-beta3-mi3-sigma3), and AP-4 (epsilon-beta4-mi4-sigma4) (subunit composition shown in parentheses)